Location of the selected factors in the different endomembrane system pathways
Defender or accomplice? Dual roles of plant vesicle trafficking in restricting and enabling geminiviral systemic infection. Pepe Cana‐Quijada, et al. New Phytol. 2025 Nov 30;249(6). PMC12917474, F1

Location of the selected factors in the different endomembrane system pathways. The genes selected in this study (shown in boxes) are placed next to the routes in which they participate using the same colour code used to represent the different vesicle coatings. δ‐COP and ARF1 were selected to interrupt the retrograde pathway, SAR1 and SEC24 to interrupt the anterograde pathway, CHC1 and CHC2 for every pathway in which clathrins intervene and AP‐1 for the TGN)‐to‐PVC/MVB and secretory routes. Even though SYT1 is not involved in specific vesicle trafficking pathways, it allows membrane contact site formation between the ER and the PM. Vesicle outlines indicate the specific set of coat proteins involved in forming each type of vesicle: COPI for retrograde Golgi‐to‐ER pathway, COPII for anterograde ER‐to‐Golgi pathway, clathrins for most of the post‐Golgi trafficking, retromer complexes for recycling routes and ESCRT (Endosomal Sorting Complex Required for Transport) proteins for the budding of intraluminal vesicles within MVBs. ARF1, ADP‐ribosylation factor 1; CHC, Clathrin Heavy Chain; COP, Coat Protein Complex; EE, early endosome; ER, endoplasmic reticulum; PM, plasma membrane; PVC/MVB, prevacuolar compartment/multivesicular body; SAR1, Secretion‐associated RAS 1; SYT1, Synaptotagmin1; TGN, Trans‐Golgi Network
